superpathway of NAD biosynthesis
GO-CAM causal activity model. Organism: Saccharomyces cerevisiae S288C.
Gene products: BNA1, BNA2, BNA3, BNA4, BNA5, BNA6, BNA7, NMA1, NMA2, NPT1, NRK1, PNC1, PNP1, QNS1, SIR2, URH1

Steps, upstream to downstream:
1. ribosylnicotinamide kinase activity, enabled by NRK1 [automatically integrated combinatorial: GO_REF:0000123]
   N-ribosylnicotinamide + ATP(4-) => NMN(-) + hydron + ADP(3-) [GO_REF:0000123]
   occurs in: cytosol [GO_REF:0000123]
   part of: NAD+ biosynthetic process [GO_REF:0000123]
   provides input for step 3 (NMA1 nicotinamide-nucleotide adenylyltransferase activity) [automatically integrated combinatorial: GO_REF:0000123]; step 2 (NMA2 nicotinamide-nucleotide adenylyltransferase activity) [automatically integrated combinatorial: GO_REF:0000123]

2. nicotinamide-nucleotide adenylyltransferase activity, enabled by NMA2 [automatically integrated combinatorial: GO_REF:0000123]
   NMN(-) + ATP(4-) + hydron => diphosphoric acid + NAD(1-) [GO_REF:0000123]
   occurs in: cytosol [GO_REF:0000123]
   part of: NAD+ biosynthetic process [GO_REF:0000123]
   provides input for step 21 (SIR2 histone deacetylase activity, NAD-dependent) [automatically integrated combinatorial: GO_REF:0000123]

3. nicotinamide-nucleotide adenylyltransferase activity, enabled by NMA1 [automatically integrated combinatorial: GO_REF:0000123]
   NMN(-) + hydron + ATP(4-) => diphosphoric acid + NAD(1-) [GO_REF:0000123]
   occurs in: cytosol [GO_REF:0000123]
   part of: NAD+ biosynthetic process [GO_REF:0000123]
   provides input for step 21 (SIR2 histone deacetylase activity, NAD-dependent) [automatically integrated combinatorial: GO_REF:0000123]

4. nicotinate riboside kinase activity, enabled by NRK1 [automatically integrated combinatorial: GO_REF:0000123]
   ATP(4-) + D-ribosylnicotinate => hydron + ADP(3-) + nicotinate D-ribonucleotide(2-) + nicotinate D-ribonucleotide(2-) [GO_REF:0000123]
   occurs in: cytosol [GO_REF:0000123]
   part of: NAD+ biosynthetic process [GO_REF:0000123]

5. purine-nucleoside phosphorylase activity, enabled by PNP1 [automatically integrated combinatorial: GO_REF:0000123]
   N-ribosylnicotinamide + hydrogenphosphate => hydron + nicotinamide + alpha-D-ribose 1-phosphate(2-) [GO_REF:0000123]
   occurs in: cytosol [GO_REF:0000123]
   part of: NAD+ biosynthetic process [GO_REF:0000123]
   provides input for step 22 (PNC1 nicotinamidase activity) [automatically integrated combinatorial: GO_REF:0000123]

6. uridine nucleosidase activity, enabled by URH1 [automatically integrated combinatorial: GO_REF:0000123]
   water + N-ribosylnicotinamide => hydron + nicotinamide + D-ribofuranose [GO_REF:0000123]
   occurs in: cytosol [GO_REF:0000123]
   part of: NAD+ biosynthetic process [GO_REF:0000123]

7. indoleamine 2,3-dioxygenase activity, enabled by BNA2 [automatically integrated combinatorial: GO_REF:0000123]
   dioxygen + L-tryptophan zwitterion => N-formyl-L-kynurenine zwitterion [GO_REF:0000123]
   occurs in: cytosol [GO_REF:0000123]
   part of: NAD+ biosynthetic process [GO_REF:0000123]
   provides input for step 9 (BNA3 arylformamidase activity) [automatically integrated combinatorial: GO_REF:0000123]; step 8 (BNA7 arylformamidase activity) [automatically integrated combinatorial: GO_REF:0000123]

8. arylformamidase activity, enabled by BNA7 [automatically integrated combinatorial: GO_REF:0000123]
   N-formyl-L-kynurenine zwitterion + water => L-kynurenine zwitterion + hydron + formate [GO_REF:0000123]
   occurs in: cytosol [GO_REF:0000123]
   part of: NAD+ biosynthetic process [GO_REF:0000123]
   provides input for step 10 (BNA4 kynurenine 3-monooxygenase activity) [automatically integrated combinatorial: GO_REF:0000123]

9. arylformamidase activity, enabled by BNA3 [automatically integrated combinatorial: GO_REF:0000123]
   water + N-formyl-L-kynurenine zwitterion => hydron + formate + L-kynurenine zwitterion [GO_REF:0000123]
   occurs in: cytosol [GO_REF:0000123]
   part of: NAD+ biosynthetic process [GO_REF:0000123]
   provides input for step 10 (BNA4 kynurenine 3-monooxygenase activity) [automatically integrated combinatorial: GO_REF:0000123]

10. kynurenine 3-monooxygenase activity, enabled by BNA4 [automatically integrated combinatorial: GO_REF:0000123]
   hydron + dioxygen + NADPH(4-) + L-kynurenine zwitterion => water + 3-hydroxy-L-kynurenine zwitterion + NADP(3-) [GO_REF:0000123]
   occurs in: cytosol [GO_REF:0000123]
   part of: NAD+ biosynthetic process [GO_REF:0000123]
   provides input for step 11 (BNA5 kynureninase activity) [automatically integrated combinatorial: GO_REF:0000123]

11. kynureninase activity, enabled by BNA5 [automatically integrated combinatorial: GO_REF:0000123]
   water + 3-hydroxy-L-kynurenine zwitterion => hydron + 3-hydroxyanthranilate + L-alanine zwitterion [GO_REF:0000123]
   occurs in: cytosol [GO_REF:0000123]
   part of: NAD+ biosynthetic process [GO_REF:0000123]
   provides input for step 12 (BNA1 3-hydroxyanthranilate 3,4-dioxygenase activity) [automatically integrated combinatorial: GO_REF:0000123]

12. 3-hydroxyanthranilate 3,4-dioxygenase activity, enabled by BNA1 [automatically integrated combinatorial: GO_REF:0000123]
   dioxygen + 3-hydroxyanthranilate => hydron + cis,cis-2-amino-3-(3-oxoprop-1-enyl)but-2-enedioate [GO_REF:0000123]
   occurs in: cytosol [GO_REF:0000123]
   part of: NAD+ biosynthetic process [GO_REF:0000123]
   is causally upstream of step 14 (BNA6 nicotinate-nucleotide diphosphorylase (carboxylating) activity) [automatically integrated combinatorial: GO_REF:0000123]

13. 
   cis,cis-2-amino-3-(3-oxoprop-1-enyl)but-2-enedioate => water + quinolinic acid [GO_REF:0000123]
   occurs in: cytosol [GO_REF:0000123]
   part of: NAD+ biosynthetic process [GO_REF:0000123]

14. nicotinate-nucleotide diphosphorylase (carboxylating) activity, enabled by BNA6 [automatically integrated combinatorial: GO_REF:0000123]
   hydron + quinolinic acid + 5-O-phosphonato-alpha-D-ribofuranosyl diphosphate(5-) => carbon dioxide + diphosphoric acid + nicotinate D-ribonucleotide(2-) [GO_REF:0000123]
   occurs in: cytosol [GO_REF:0000123]
   part of: NAD+ biosynthetic process [GO_REF:0000123]
   provides input for step 19 (NMA1 nicotinate-nucleotide adenylyltransferase activity) [automatically integrated combinatorial: GO_REF:0000123]; step 18 (NMA2 nicotinate-nucleotide adenylyltransferase activity) [automatically integrated combinatorial: GO_REF:0000123]

15. purine-nucleoside phosphorylase activity, enabled by PNP1 [automatically integrated combinatorial: GO_REF:0000123]
   hydrogenphosphate + D-ribosylnicotinate => nicotinate + alpha-D-ribose 1-phosphate(2-) [GO_REF:0000123]
   occurs in: cytosol [GO_REF:0000123]
   part of: NAD+ biosynthetic process [GO_REF:0000123]
   provides input for step 17 (NPT1 nicotinate phosphoribosyltransferase activity) [automatically integrated combinatorial: GO_REF:0000123]

16. uridine nucleosidase activity, enabled by URH1 [automatically integrated combinatorial: GO_REF:0000123]
   water + D-ribosylnicotinate => D-ribose + nicotinate [GO_REF:0000123]
   occurs in: cytosol [GO_REF:0000123]
   part of: NAD+ biosynthetic process [GO_REF:0000123]
   provides input for step 17 (NPT1 nicotinate phosphoribosyltransferase activity) [automatically integrated combinatorial: GO_REF:0000123]

17. nicotinate phosphoribosyltransferase activity, enabled by NPT1 [automatically integrated combinatorial: GO_REF:0000123]
   water + ATP(4-) + nicotinate + 5-O-phosphonato-alpha-D-ribofuranosyl diphosphate(5-) => diphosphoric acid + hydrogenphosphate + ADP(3-) + nicotinate D-ribonucleotide(2-) [GO_REF:0000123]
   occurs in: cytosol [GO_REF:0000123]
   part of: NAD+ biosynthetic process [GO_REF:0000123]
   provides input for step 19 (NMA1 nicotinate-nucleotide adenylyltransferase activity) [automatically integrated combinatorial: GO_REF:0000123]; step 18 (NMA2 nicotinate-nucleotide adenylyltransferase activity) [automatically integrated combinatorial: GO_REF:0000123]

18. nicotinate-nucleotide adenylyltransferase activity, enabled by NMA2 [automatically integrated combinatorial: GO_REF:0000123]
   nicotinate D-ribonucleotide(2-) + hydron + ATP(4-) => deamido-NAD(2-) + diphosphoric acid [GO_REF:0000123]
   occurs in: cytosol [GO_REF:0000123]
   part of: NAD+ biosynthetic process [GO_REF:0000123]
   provides input for step 20 (QNS1 NAD+ synthase (glutamine-hydrolyzing) activity) [automatically integrated combinatorial: GO_REF:0000123]

19. nicotinate-nucleotide adenylyltransferase activity, enabled by NMA1 [automatically integrated combinatorial: GO_REF:0000123]
   hydron + ATP(4-) + nicotinate D-ribonucleotide(2-) => diphosphoric acid + deamido-NAD(2-) [GO_REF:0000123]
   occurs in: cytosol [GO_REF:0000123]
   part of: NAD+ biosynthetic process [GO_REF:0000123]
   provides input for step 20 (QNS1 NAD+ synthase (glutamine-hydrolyzing) activity) [automatically integrated combinatorial: GO_REF:0000123]

20. NAD+ synthase (glutamine-hydrolyzing) activity, enabled by QNS1 [automatically integrated combinatorial: GO_REF:0000123]
   water + ATP(4-) + L-glutamine zwitterion + deamido-NAD(2-) => hydron + diphosphoric acid + L-glutamate(1-) + adenosine 5'-monophosphate(2-) + NAD(1-) [GO_REF:0000123]
   occurs in: cytosol [GO_REF:0000123]
   part of: NAD+ biosynthetic process [GO_REF:0000123]
   provides input for step 21 (SIR2 histone deacetylase activity, NAD-dependent) [automatically integrated combinatorial: GO_REF:0000123]

21. histone deacetylase activity, NAD-dependent, enabled by SIR2 [automatically integrated combinatorial: GO_REF:0000123]
   chemical entity + water + NAD(1-) => nicotinamide + Histone-L-lysine + 2''-O-acetyl-ADP-D-ribose(2-) [GO_REF:0000123]
   occurs in: cytosol [GO_REF:0000123]
   part of: NAD+ biosynthetic process [GO_REF:0000123]
   provides input for step 22 (PNC1 nicotinamidase activity) [automatically integrated combinatorial: GO_REF:0000123]

22. nicotinamidase activity, enabled by PNC1 [automatically integrated combinatorial: GO_REF:0000123]
   water + nicotinamide => ammonium + nicotinate + nicotinate [GO_REF:0000123]
   occurs in: cytosol [GO_REF:0000123]
   part of: NAD+ biosynthetic process [GO_REF:0000123]
   provides input for step 17 (NPT1 nicotinate phosphoribosyltransferase activity) [automatically integrated combinatorial: GO_REF:0000123]